Protein: Il2rb (interleukin 2 receptor, beta chain)
Species: Mus musculus
Database: PhosphoSitePlus regulatory sites
Protein type: Membrane protein, integral; Receptor, cytokine
UniProt: P16297

Modified sites with a known effect (1):
- Y367 phosphorylation: SCFTNQGyFFFHLPN | function: intracellular localization | note: transport CBP from the nucleus to the cytoplasm | PMID 27799311
